Curated chemical-gene interactions, Comparative Toxicogenomics Database
Organism: Sus scrofa

Interactions in context:
- [the compound analog co-treated with COMT protein] results in increased methylation of catechol (PMID 20196537)

Compound: S-Adenosylmethionine (MeSH D012436)
